MNXR193636: reaction in the MetaNetX namespace

Reaction: 2 acetyl-CoA (MNXM1104266) + alpha-D-Gal-(1->4)-alpha-Neu5Ac-(2->3)-beta-D-galactosyl-(1->3)-N-acetyl-alpha-D-galactosaminyl-PP-Und (MNXM1132561) = alpha-D-Gal-(1->4)-alpha-Neu5,7,9Ac3-(2->3)-beta-D-galactosyl-(1->3)-N-acetyl-alpha-D-galactosaminyl-PP-Und (MNXM1132701) + 2 CoA (MNXM727276)
Mass and charge balanced.
Compounds:
- acetyl-CoA (MNXM1104266; chebi:57288), C23H34N7O17P3S, charge -4, SMILES CC(=O)SCCNC(=O)CCNC(=O)[C@H](O)C(C)(C)COP(=O)([O-])OP(=O)([O-])OC[C@H]1O[C@@H](N2C=NC3=C2N=CN=C3N)[C@H](O)[C@@H]1OP(=O)([O-])[O-]
- alpha-D-Gal-(1->4)-alpha-Neu5Ac-(2->3)-beta-D-galactosyl-(1->3)-N-acetyl-alpha-D-galactosaminyl-PP-Und (MNXM1132561; metacycM:CPD-23826), C86H139N2O30P2, charge -3, SMILES CC(=O)N[C@H]1[C@@H](OP(=O)([O-])OP(=O)([O-])OC/C=C(/C)CC/C=C(/C)CC/C=C(/C)CC/C=C(/C)CC/C=C(/C)CC/C=C(/C)CC/C=C(/C)CC/C=C(/C)CC/C=C(\C)CC/C=C(\C)CCC=C(C)C)O[C@H](CO)[C@H](O)[C@@H]1O[C@@H]1O[C@H](CO)[C@H](O)[C@H](O[C@]2(C(=O)[O-])C[C@H](O[C@H]3O[C@H](CO)[C@H](O)[C@H](O)[C@H]3O)[C@@H](NC(C)=O)[C@H]([C@H](O)[C@H](O)CO)O2)[C@H]1O
- alpha-D-Gal-(1->4)-alpha-Neu5,7,9Ac3-(2->3)-beta-D-galactosyl-(1->3)-N-acetyl-alpha-D-galactosaminyl-PP-Und (MNXM1132701; metacycM:CPD-24052), C90H143N2O32P2, charge -3, SMILES CC(=O)N[C@H]1[C@@H](OP(=O)([O-])OP(=O)([O-])OC/C=C(/C)CC/C=C(/C)CC/C=C(/C)CC/C=C(/C)CC/C=C(/C)CC/C=C(/C)CC/C=C(/C)CC/C=C(/C)CC/C=C(\C)CC/C=C(\C)CCC=C(C)C)O[C@H](CO)[C@H](O)[C@@H]1O[C@@H]1O[C@H](CO)[C@H](O)[C@H](O[C@]2(C(=O)[O-])C[C@H](O[C@H]3O[C@H](CO)[C@H](O)[C@H](O)[C@H]3O)[C@@H](NC(C)=O)[C@H]([C@H](OC(C)=O)[C@H](O)COC(C)=O)O2)[C@H]1O
- CoA (MNXM727276; chebi:57287), C21H32N7O16P3S, charge -4, SMILES CC(C)(COP(=O)([O-])OP(=O)([O-])OC[C@H]1O[C@@H](N2C=NC3=C2N=CN=C3N)[C@H](O)[C@@H]1OP(=O)([O-])[O-])[C@@H](O)C(=O)NCCC(=O)NCCS
EC numbers: 2.3.1

The same reaction in each source database:
- MetaCyc RXN-22075: 2 acetyl-CoA + alpha-D-Gal-(1->4)-alpha-Neu5Ac-(2->3)-beta-D-galactosyl-(1->3)-N-acetyl-alpha-D-galactosaminyl-PP-Und => alpha-D-Gal-(1->4)-alpha-Neu5,7,9Ac3-(2->3)-beta-D-galactosyl-(1->3)-N-acetyl-alpha-D-galactosaminyl-PP-Und + 2 coenzyme A
